Enzyme: cholestanetriol 26-monooxygenase
EC 1.14.15.15
Class: Oxidoreductases > Acting on paired donors, with incorporation or reduction of molecular oxygen > With reduced iron-sulfur protein as one donor, and incorporation of one atom of oxygen into the other donor
Systematic name: 5beta-cholestane-3alpha,7alpha,12alpha-triol,adrenodoxin:oxygen oxidoreductase (26-hydroxylating)
Also called: 5beta-cholestane-3alpha,7alpha,12alpha-triol 26-hydroxylase; 5beta-cholestane-3alpha,7alpha,12alpha-triol hydroxylase; cholestanetriol 26-hydroxylase; sterol 27-hydroxylase; sterol 26-hydroxylase; cholesterol 27-hydroxylase; CYP27A; CYP27A1; cytochrome P450 27A1'

Reaction
  5beta-cholestane-3alpha,7alpha,12alpha-triol + 6 reduced adrenodoxin + 6 H+ + 3 O2 = (25R)-3alpha,7alpha,12alpha-trihydroxy-5beta-cholestan-26-oate + 6 oxidized adrenodoxin + 4 H2O (overall reaction)
  (1a) 5beta-cholestane-3alpha,7alpha,12alpha-triol + 2 reduced adrenodoxin + 2 H+ + O2 = (25R)-5beta-cholestane-3alpha,7alpha,12alpha,26-tetraol + 2 oxidized adrenodoxin + H2O
  (1b) (25R)-5beta-cholestane-3alpha,7alpha,12alpha,26-tetraol + 2 reduced adrenodoxin + 2 H+ + O2 = (25R)-3alpha,7alpha,12alpha-trihydroxy-5beta-cholestan-26-al + 2 oxidized adrenodoxin + 2 H2O
  (1c) (25R)-3alpha,7alpha,12alpha-trihydroxy-5beta-cholestan-26-al + 2 reduced adrenodoxin + 2 H+ + O2 = (25R)-3alpha,7alpha,12alpha-trihydroxy-5beta-cholestan-26-oate + 2 oxidized adrenodoxin + H2O

Reactions in KEGG
  3alpha,7alpha-Dihydroxy-5beta-cholestane + Oxygen + 2 H+ + 2 Reduced adrenal ferredoxin <=> 3alpha,7alpha,26-Trihydroxy-5beta-cholestane + H2O + 2 Oxidized adrenal ferredoxin (R04806)
  Cholesterol + Oxygen + 2 H+ + 2 Reduced adrenal ferredoxin <=> Cholest-5-ene-3beta,26-diol + H2O + 2 Oxidized adrenal ferredoxin (R08505)
  3alpha,7alpha,26-Trihydroxy-5beta-cholestane <=> 3alpha,7alpha-Dihydroxy-5beta-cholestan-26-al (R08758)
  3alpha,7alpha,12alpha,26-Tetrahydroxy-5beta-cholestane <=> 3alpha,7alpha,12alpha-Trihydroxy-5beta-cholestan-26-al (R08759)
  3alpha,7alpha-Dihydroxy-5beta-cholestan-26-al + Oxygen + 2 H+ + 2 Reduced adrenal ferredoxin <=> 3alpha,7alpha-Dihydroxy-5beta-cholestanate + H2O + 2 Oxidized adrenal ferredoxin (R08760)
  3alpha,7alpha,12alpha-Trihydroxy-5beta-cholestane + 6 Reduced adrenal ferredoxin + 6 H+ + 3 Oxygen <=> 3alpha,7alpha,12alpha-Trihydroxy-5beta-cholestanoate + 6 Oxidized adrenal ferredoxin + 4 H2O (R11142)
  3alpha,7alpha,12alpha-Trihydroxy-5beta-cholestane + Oxygen + 2 H+ + 2 Reduced adrenal ferredoxin <=> 3alpha,7alpha,12alpha,26-Tetrahydroxy-5beta-cholestane + H2O + 2 Oxidized adrenal ferredoxin (R04807)
  3alpha,7alpha,12alpha,26-Tetrahydroxy-5beta-cholestane + Oxygen + 2 H+ + 2 Reduced adrenal ferredoxin <=> 3alpha,7alpha,12alpha-Trihydroxy-5beta-cholestan-26-al + 2 H2O + 2 Oxidized adrenal ferredoxin (R03507)
  3alpha,7alpha,12alpha-Trihydroxy-5beta-cholestan-26-al + Oxygen + 2 H+ + 2 Reduced adrenal ferredoxin <=> 3alpha,7alpha,12alpha-Trihydroxy-5beta-cholestanoate + H2O + 2 Oxidized adrenal ferredoxin (R08761)

Substrates
  5beta-cholestane-3alpha,7alpha,12alpha-triol; reduced adrenodoxin; H+; O2; (25R)-5beta-cholestane-3alpha,7alpha,12alpha,26-tetraol; (25R)-3alpha,7alpha,12alpha-trihydroxy-5beta-cholestan-26-al

Products
  (25R)-3alpha,7alpha,12alpha-trihydroxy-5beta-cholestan-26-oate; oxidized adrenodoxin; H2O; (25R)-5beta-cholestane-3alpha,7alpha,12alpha,26-tetraol; (25R)-3alpha,7alpha,12alpha-trihydroxy-5beta-cholestan-26-al

Pathways
  Primary bile acid biosynthesis (map00120)
  Metabolic pathways (map01100)

Comment
  This mitochondrial cytochrome P-450 enzyme requires adrenodoxin. It catalyses the first three sterol side chain oxidations in bile acid biosynthesis via the neutral (classic) pathway. Can also act on cholesterol, cholest-5-ene-3beta,7alpha-diol, 7alpha-hydroxycholest-4-en-3-one, and 5beta-cholestane-3alpha,7alpha-diol. The enzyme can also hydroxylate cholesterol at positions 24 and 25. The initial source of the electrons is NADPH, which transfers the electrons to the adrenodoxin via EC 1.18.1.6, adrenodoxin-NADP+ reductase.

Orthologs
  cytochrome P450 daf-9 (DAF9, K22878)
  cholestanetriol 26-monooxygenase (CYP27A1, K00488): human CYP27A1

History
  EC 1.14.15.15 created 1976 as EC 1.14.13.15, modified 2005, modified 2012, transferred 2016 to EC 1.14.15.15

References
  Masui T et al. The oxidation of 5-beta-cholestane-3-alpha, 7-alpha, 12-alpha, 26-tetraol to 5-beta-cholestane-3-alpha, 7-alpha, 12-alpha-triol-26-oic acid via 5-beta-cholestane-3-alpha, 7-alpha, 12-alpha-triol-26-al by rat liver. Biochim Biophys Acta 117:266-8 (1966) PMID:5914340
  Okuda K and Hoshita N. Oxidation of 5-beta-cholestane-3 alpha, 7 alpha, 12 alpha-triol by rat-liver mitochondria. Biochim Biophys Acta 164:381-8 (1968) PMID:4388637
  Wikvall K. Hydroxylations in biosynthesis of bile acids. Isolation of a cytochrome P-450 from rabbit liver mitochondria catalyzing 26-hydroxylation of C27-steroids. J Biol Chem 259:3800-4 (1984) PMID:6423637
  Andersson S et al. Cloning, structure, and expression of the mitochondrial cytochrome P-450 sterol 26-hydroxylase, a bile acid biosynthetic enzyme. J Biol Chem 264:8222-9 (1989) PMID:2722778
  Dahlback H and Holmberg I. Oxidation of 5 beta-cholestane-3 alpha,7 alpha, 12 alpha-triol into 3 alpha,7 alpha,12 alpha-trihydroxy-5 beta-cholestanoic acid by cytochrome P-450(26) from rabbit liver mitochondria. Biochem Biophys Res Commun 167:391-5 (1990) PMID:2322231
  Holmberg-Betsholtz I et al. Sterol 27-hydroxylase in bile acid biosynthesis. Mechanism of oxidation of 5 beta-cholestane-3 alpha,7 alpha,12 alpha,27-tetrol into 3 alpha,7 alpha,12 alpha-trihydroxy-5 beta-cholestanoic acid. J Biol Chem 268:11079-85 (1993) PMID:8496170
  Pikuleva IA et al. Activities of recombinant human cytochrome P450c27 (CYP27) which produce intermediates of alternative bile acid biosynthetic pathways. J Biol Chem 273:18153-60 (1998) PMID:9660774
  Furster C et al. Biochemical characterization of a truncated form of CYP27A purified from rabbit liver mitochondria. Biochem Biophys Res Commun 263:663-6 (1999) PMID:10512735
  Pikuleva IA et al. Putative helix F contributes to regioselectivity of hydroxylation in mitochondrial cytochrome P450 27A1. Biochemistry 40:7621-9 (2001) PMID:11412116
